Regulon: Cobalamin regulon
Species: Silicibacter TM1040
Database: RegPrecise 3
Biological process: Cobalamin biosynthesis
Effector: Adenosylcobalamin
Regulator family: RF00174
Regulog: Cobalamin - Rhodobacterales
Regulator type: RNA regulatory element
Size: 19 genes in 6 operons
Method: comparative genomics reconstruction; positions are relative to the first gene's start codon

Regulated operons:
Operon cfrX-cobW-cobN-cobG-cbiC-cbiL-cbiH
  Element: CGCAAGGAAATTTCG... at -336 (score 77.8)
  cfrX (TM1040_2208): Predicted metal-binding protein
  cobW (TM1040_2209): CobW GTPase involved in cobalt insertion for B12 biosynthesis
  cobN (TM1040_2210): CobN component of cobalt chelatase involved in B12 biosynthesis
  cobG (TM1040_2211): Cobalamin biosynthesis protein CobG
  cbiC (TM1040_2212): Cobalt-precorrin-8x methylmutase (EC 5.4.1.2)
  cbiL (TM1040_2213): Cobalt-precorrin-2 C20-methyltransferase (EC 2.1.1.130)
  cbiH (TM1040_2214): Cobalt-precorrin-3b C17-methyltransferase
Operon ardX-frdX
  Element: ATACAACTCTGCCCT... at -338 (score 106.6)
  ardX (TM1040_3219): Phenylpropionate dioxygenase and related ring-hydroxylating dioxygenases, large terminal subunit
  frdX (TM1040_3218): Flavodoxin reductases (ferredoxin-NADPH reductases) family 1
Operon nrdH-nrdI-nrdA-nrdB
  Element: ATCAATATCGTGTTG... at -295 (score 121.7)
  nrdH (TM1040_0521): Glutaredoxin-like protein NrdH, required for reduction of Ribonucleotide reductase class Ib
  nrdI (TM1040_0520): Ribonucleotide reduction protein NrdI
  nrdA (TM1040_0519): Ribonucleotide reductase of class Ib (aerobic), alpha subunit (EC 1.17.4.1)
  nrdB (TM1040_0518): Ribonucleotide reductase of class Ib (aerobic), beta subunit (EC 1.17.4.1)
Operon cbiW-btuF-btuC-btuD
  Element: CGCATGAGAGGGGCG... at -302 (score 134.4)
  cbiW (TM1040_2933): hypothetical protein
  btuF (TM1040_2934): ABC transporter (iron.B12.siderophore.hemin) , periplasmic substrate-binding component
  btuC (TM1040_2935): ABC transporter (iron.B12.siderophore.hemin) , permease component
  btuD (TM1040_2936): ABC transporter (iron.B12.siderophore.hemin) , ATP-binding component
Operon RSP_0787
  Element: GCGTAGCATCCAGAC... at -308 (score 125.5)
  RSP_0787 (TM1040_0168): hypothetical protein
Operon cbtA
  Element: CATTGTCGACGGCAT... at -352 (score 112.8)
  cbtA (TM1040_2222): Predicted cobalt transporter CbtA
